mangostin
Mus musculus, Comparative Toxicogenomics Database, MeSH C021053

Interactions in context:
- mangostin inhibits the reaction [Carbon Tetrachloride results in increased expression of ACTA2 protein] (PMID 30502394)
- mangostin inhibits the reaction [Carbon Tetrachloride results in increased expression of GPT protein] (PMID 30502394)
- mangostin inhibits the reaction [Carbon Tetrachloride results in increased expression of HMGB1 protein] (PMID 30502394)
- [mangostin co-treated with Carbon Tetrachloride] results in increased expression of and results in increased secretion of SIRT3 protein (PMID 30502394)

Effects on cell and tissue processes:
- mangostin inhibits the reaction [Carbon Tetrachloride results in decreased glutathione biosynthetic process], in Liver (PMID 30502394)
- diphenyleneiodonium promotes the reaction [mangostin results in decreased NAD(P)H oxidase H2O2-forming activity], in Hepatic Stellate Cells, Cell Line, Transformed (PMID 30502394)
- mangostin promotes the reaction [diphenyleneiodonium results in decreased NAD(P)H oxidase H2O2-forming activity], in Hepatic Stellate Cells, Cell Line, Transformed (PMID 30502394)
- mangostin results in decreased NAD(P)H oxidase H2O2-forming activity, in Hepatic Stellate Cells, Cell Line, Transformed (PMID 30502394)
- SIRT3 protein affects the reaction [mangostin results in decreased NAD(P)H oxidase H2O2-forming activity], in Hepatic Stellate Cells, Cell Line, Transformed (PMID 30502394)
- mangostin results in increased protein import into nucleus, in Hepatic Stellate Cells, Cell Line, Transformed (PMID 30502394)
- [mangostin results in increased protein import into nucleus] which affects the localization of HMGB1 protein, in Hepatic Stellate Cells, Cell Line, Transformed (PMID 30502394)
- diphenyleneiodonium promotes the reaction [mangostin results in decreased superoxide anion generation], in Hepatic Stellate Cells, Cell Line, Transformed (PMID 30502394)
- mangostin promotes the reaction [diphenyleneiodonium results in decreased superoxide anion generation], in Hepatic Stellate Cells, Cell Line, Transformed (PMID 30502394)
- mangostin results in decreased superoxide anion generation, in Hepatic Stellate Cells, Cell Line, Transformed (PMID 30502394)
- SIRT3 protein affects the reaction [mangostin results in decreased superoxide anion generation], in Hepatic Stellate Cells, Cell Line, Transformed (PMID 30502394)
- mangostin inhibits the reaction [Carbon Tetrachloride results in decreased superoxide dismutase activity], in Liver (PMID 30502394)
